bakuchiol
Mus musculus, Comparative Toxicogenomics Database, MeSH C012765

Bakuchiol results in increased expression of protein:
- Cdon, Myod1, Myog (PMID 26902638)

Bakuchiol results in increased expression of mRNA:
- Myod1 (PMID 26902638)

Interactions in context:
- [Lipopolysaccharides results in increased susceptibility to bakuchiol] which results in increased activity of and results in increased cleavage of CASP1 protein (PMID 38969277)
- bakuchiol inhibits the reaction [CDON mutant form results in decreased expression of MYOD1 protein] (PMID 26902638)
- bakuchiol inhibits the reaction [CDON mutant form results in decreased expression of MYOG protein] (PMID 26902638)
- SB 203580 inhibits the reaction [bakuchiol results in increased expression of CDON protein] (PMID 26902638)
- [Lipopolysaccharides results in increased susceptibility to bakuchiol] which results in increased expression of IL1B protein (PMID 38969277)
- bakuchiol promotes the reaction [MYOD1 protein binds to MYOG promoter] (PMID 26902638)
- bakuchiol promotes the reaction [MYOD1 protein binds to TCF3 protein] (PMID 26902638)
- bakuchiol promotes the reaction [MYOD1 protein results in increased expression of MYOG protein] (PMID 26902638)
- SB 203580 inhibits the reaction [bakuchiol results in increased expression of MYOD1 protein] (PMID 26902638)
- bakuchiol promotes the reaction [SMARCD3 protein binds to MYOG promoter] (PMID 26902638)
- SB 203580 inhibits the reaction [bakuchiol results in increased expression of MYOG protein] (PMID 26902638)

Effects on cell and tissue processes:
- bakuchiol results in increased myotube differentiation, in Myoblasts, Cell Line (PMID 26902638)
- bakuchiol results in increased negative regulation of mitochondrial membrane potential, in Liver, Hepatocytes, Cell Line (PMID 38242895)
- bakuchiol results in increased positive regulation of reactive oxygen species biosynthetic process, in Liver, Hepatocytes, Cell Line, Mitochondria (PMID 38242895)
